LIN1 (SGD:S000001199)
Organism: Saccharomyces cerevisiae S288C
Type: Gene Ontology causal activity model

Annotated activities:
- LIN1 has no recorded biological process [no data found: GO_REF:0000015]
- LIN1 has protein binding; input RFC1 [physical interaction: PMID 12402242]
- LIN1 has protein binding; input PRP8 [physical interaction: PMID 12402242]
- LIN1 has protein binding; input NFI1 [physical interaction: PMID 12402242]
- LIN1 has protein binding; input IRR1 [physical interaction: PMID 12402242]
- LIN1 has protein binding; input SLX5 [physical interaction: PMID 12402242]
- LIN1 has protein binding; input WSS1 [physical interaction: PMID 12402242]
- LIN1 has protein binding; input DAS1 [physical interaction: PMID 12402242]
Other statements:
- LIN1 (located in chromatin) [direct assay: PMID 12402242]
- LIN1 (located in nucleus) [direct assay: PMID 12402242]
- LIN1 (part of U5 snRNP) [direct assay: PMID 11720284]